Pathway figure: A schematic of the hexosamine biosynthesis pathway and protein O-GlcNAcylation adapted from Laczy et al
Paper: The role of protein O-linked β-N-acetylglucosamine in mediating cardiac stress responses. John C. Chatham, et al. Biochim Biophys Acta. ;1800(2):57. PMC2814923, F1

Caption: A schematic of the hexosamine biosynthesis pathway and protein O-GlcNAcylation adapted from Laczy et al. Am. J. Physiol. – Heart Circ Physiol 296: H13-H28, 2009 []. Glucose imported into the cells is rapidly phosphorylated to glucose-6-phosphate and converted to fructose-6-phosphate, which is subsequently metabolized to glucosamine-6-phosphate by L-glutamine-D-fructose 6-phosphate amidotransferase (GFAT) ultimately leading to the synthesis of uridine-diphosphate-N-acetylglucosamine (UDP-GlcNAc). UDP-GlcNAc is the obligatory substrate for OGT (uridine-diphospho-N-acetylglucosamine: polypeptide β-N-acetylglucosaminyltransferase), which catalyzes the formation of O-linked β-N-acetylglucosamine (O-GlcNAc) on serine and threonine residues of proteins. β-N-acetylglucosaminidase (O-GlcNAcase) catalyzes the removal of O-GlcNAc from the proteins. Glucose entry into the HBP can be attenuated by inhibition of GFAT by the glutamine analogs 6-diazo-5-oxo-L-norleucine (DON) and O-diazoacetyl-L-serine (Azaserine). The level of O-GlcNAc on proteins can be blocked by inhibiting OGT with the uridine analog Alloxan or with TTO4 (2[(4-chlorophenyl)imino] tetrahydro-4-oxo-3 (2-tricyclo[3.3.1.13.7]dec-1-ylethel)); whereas O-GlcNAcylation of proteins can be rapidly increased by inhibiting O-GlcNAcase with PUGNAc (O-(2-acetamido-2-deoxy-d-glucopyranosylidene)amino-N-phenylcarbamate) or with NAG-thiazoline (1,2 dideoxy-2-methyl-D-glucopyranoso(2,1-d)-2-thiazoline). As described in the text several different interventions that have been shown to be cardioprotective, such as increasing levels of glucose, glutamine, insulin and most recently glucosamine all have the potential to increase flux through the HBP and thus augment protein O-GlcNAc levels.
